DOLPP1 (Homo sapiens): relations recorded in Recon X
The pairs below are inferred automatically from reactions and complexes. Any citations are for those, not for the pair itself.

DOLPP1 catalyses a step that follows the step catalysed by DAD1 [PMID 12137737]; DDOST [PMID 12137737]; RPN1 [PMID 12137737]; RPN2 [PMID 12137737].
DOLPP1 controls consumption of dolichyl diphosphate [PMID 6243292, 12137737].
DOLPP1 controls production of dolichyl phosphate(2-) [PMID 6243292, 12137737].